TIGD1 (Homo sapiens): relations recorded in Comparative Toxicogenomics Database
Pathway Commons computed the links between genes from records about chemicals. Many just mean that two genes share a chemical or a treatment in the cited papers.

TIGD1 has its expression controlled by NOG [PMID 27188386].
TIGD1 is affected by Arsenic [PMID 18414638]; CGP 52608 [PMID 28238834]; N(alpha)-methyl-L-tryptophan [PMID 31054353]; benzo[a]pyrene [PMID 21632981, 27901495]; cyclosporin A [PMID 20106945, 25562108, 27989131]; dorsomorphin [PMID 27188386]; ethyl methanesulfonate [PMID 23649840]; folic acid [PMID 21867686]; methylmercury chloride [PMID 28001369]; ozone [PMID 35430440]; quercetin [PMID 21632981]; sunitinib [PMID 31533062]; trichostatin A [PMID 24935251, 26272509, 27188386]; urethane [PMID 28818685]; valproic acid [PMID 23179753, 24383497, 24935251, 25192806, 25979313, 26272509 and 2 more].
TIGD1 is in a complex with RORA.